Reaction: diphosphate + (+)-aristolochene + 3 H(+) = farnesyl diphosphate
Mass and charge balanced.
Compounds:
- diphosphate (MNXM11; chebi:33019), HO7P2, charge -3, SMILES [H]OP(=O)([O-])OP(=O)([O-])[O-]
- (+)-aristolochene (MNXM1364453; chebi:43445), C15H24, charge 0, SMILES C=C(C)[C@H]1CC=C2CCC[C@H](C)[C@@]2(C)C1
- H(+) (MNXM1; mnx:PROTON), H, charge 1, SMILES [H+]
- farnesyl diphosphate (MNXM1363834; chebi:50277), C15H28O7P2, charge 0, SMILES CC(C)=CCCC(C)=CCCC(C)=CCOP(=O)(O)OP(=O)(O)O

The same reaction in each source database:
- SABIO-RK: trans,trans-Farnesyl diphosphate = Diphosphate + Aristolochene

Names: aristolochene synthase
EC numbers: 4.2.3.9 (aristolochene synthase)
Source identifiers: SABIO-RK 2268
MetaNetX MNXR197841
